Reaction: 1,2-Diacyl-sn-glycerol(18:2(9Z,12Z)/20:5(5Z,8Z,11Z,14Z,17Z)) (MNXM1091559) + H2O (WATER) = 1-acylglycerol (18:2(9Z,12Z)) (MNXM1093335) + (5Z,8Z,11Z,14Z,17Z)-eicosapentaenoate (MNXM727959)
Not balanced or not checked.
Compounds:
- 1,2-Diacyl-sn-glycerol(18:2(9Z,12Z)/20:5(5Z,8Z,11Z,14Z,17Z)) (MNXM1091559; biggM:12dgr182n6205n3)
- H2O (WATER; mnx:WATER), H2O, charge 0, SMILES [H]O[H]
- 1-acylglycerol (18:2(9Z,12Z)) (MNXM1093335; biggM:mag182n6)
- (5Z,8Z,11Z,14Z,17Z)-eicosapentaenoate (MNXM727959; chebi:58562), C20H29O2, charge -1, SMILES CC/C=C\C/C=C\C/C=C\C/C=C\C/C=C\CCCC(=O)[O-]

The same reaction in each source database:
- BiGG: H+ + Timnodonic acid C20:5, n-3 + 1-acylglycerol (18:2(9Z,12Z)) = H2O H2O + 1,2-Diacyl-sn-glycerol(18:2(9Z,12Z)/20:5(5Z,8Z,11Z,14Z,17Z))

Names: Diacylglycerol acylhydrolase (18:2(9Z,12Z)/20:5(5Z,8Z,11Z,14Z,17Z))

Source identifiers: BiGG DAGAH_LNA_EPA_c
MetaNetX MNXR155513
